An enzyme

Reaction:
* NADPH + H+ + p-benzoquinone = NADP+ + hydroquinone

Reactions in KEGG:
* p-Benzoquinone + NADPH + H+ <=> Hydroquinone + NADP+ (R05244)

Substrates:
* NADPH; H+; p-benzoquinone

Products:
* NADP+; hydroquinone

Pathways:
* Aminobenzoate degradation (map00627)
* Microbial metabolism in diverse environments (map01120)

This enzyme is p-benzoquinone reductase (NADPH).
EC 1.6.5.6
Class: Oxidoreductases > Acting on NADH or NADPH > With a quinone or similar compound as acceptor
Systematic name: NADPH:p-benzoquinone oxidoreductase

Comment:
* Involved in the 4-nitrophenol degradation pathway in bacteria.

Orthologs:
* p-benzoquinone reductase (NADPH) (pnpB, K23528)

History:
* EC 1.6.5.6 created 2000

References:
* Spain JC and Gibson DT. Pathway for Biodegradation of p-Nitrophenol in a Moraxella sp. Appl Environ Microbiol 57:812-819 (1991) PMID:16348446
